OptFlux repository model iCce806: Lipopolysaccharide Biosynthesis
Organism: an organism that the file does not name
6 reactions and 6 genes.

reaction | equation | compartment | EC | gene rule | PMID
r_S7PI: sedoheptulose 7 phosphate isomerase | Sedoheptulose 7 phosphate <=> D Glycero D manno heptose 7 phosphate | cytosol | - | cce_0043 | -
r_USHD: UDP sugar hydrolase | H2O + UDP 2 3 bis3 hydroxytetradecanoylglucosamine => 2 H+ + 2 3 Bis3 hydroxytetradecanoyl beta D glucosaminyl 1 phosphate + UMP | cytosol | - | - | -
r_LPADSS: Lipid A disaccaride synthase | 2 3 Bis3 hydroxytetradecanoyl beta D glucosaminyl 1 phosphate + UDP 2 3 bis3 hydroxytetradecanoylglucosamine => H+ + Lipid A Disaccharide + UDP | cytosol | 2.4.1.182 | (cce_1829) or (cce_1830) | -
r_UACAT: acyl acyl carrier protein UDP N acetylglucosamine O acyltransferase | 3R 3 Hydroxytetradecanoyl acyl carrier protein + UDP N acetyl D glucosamine => Acyl carrier protein + UDP 3 O 3 hydroxytetradecanoyl N acetylglucosamine | cytosol | 2.3.1.129 | cce_1828 | -
r_UGSAT: UDP 2 3 bis3 hydroxytetradecanoylglucosamine acyl transferase | Acyl carrier protein + H+ + UDP 2 3 bis3 hydroxytetradecanoylglucosamine <=> 3R 3 Hydroxytetradecanoyl acyl carrier protein + UDP 3 O 3 hydroxytetradecanoyl D glucosamine | cytosol | - | cce_2207 | -
r_UHGADA: UDP 3 0 acyl N acetylglucosamine deacetylase | H2O + UDP 3 O 3 hydroxytetradecanoyl N acetylglucosamine => Acetate + UDP 3 O 3 hydroxytetradecanoyl D glucosamine | cytosol | - | cce_2378 | -